Vitamin B 6
Mus musculus, Comparative Toxicogenomics Database, MeSH D025101

Interactions in context:
- [Vitamin B 6 co-treated with Vitamin B 12 co-treated with Folic Acid] inhibits the reaction [[Air Pollutants results in increased abundance of Particulate Matter] which results in increased expression of DDIT3 protein] (PMID 37263574)
- Vitamin B 6 inhibits the reaction [bisphenol A results in decreased expression of ESR2 mRNA] (PMID 32960947)
- [Vitamin B 6 co-treated with Vitamin B 12 co-treated with Folic Acid] inhibits the reaction [[Air Pollutants results in increased abundance of Particulate Matter] which results in increased expression of HAVCR1 protein] (PMID 37263574)
- [Vitamin B 6 co-treated with Vitamin B 12 co-treated with Folic Acid] inhibits the reaction [[Air Pollutants results in increased abundance of Particulate Matter] which results in decreased expression of HMOX1 protein] (PMID 37263574)
- [Vitamin B 6 co-treated with Vitamin B 12 co-treated with Folic Acid] inhibits the reaction [[Air Pollutants results in increased abundance of Particulate Matter] which results in increased expression of HSPA5 protein] (PMID 37263574)
- [Vitamin B 6 co-treated with Vitamin B 12 co-treated with Folic Acid] inhibits the reaction [[Air Pollutants results in increased abundance of Particulate Matter] which results in decreased expression of NFE2L2 protein] (PMID 37263574)
- Vitamin B 6 affects the reaction [bisphenol A affects the expression of NPY mRNA] (PMID 32960947)
- [Vitamin B 6 co-treated with Vitamin B 12 co-treated with Folic Acid] inhibits the reaction [[Air Pollutants results in increased abundance of Particulate Matter] which results in decreased expression of NQO1 protein] (PMID 37263574)

Effects on cell and tissue processes:
- [4-tert-octylphenol results in increased vitamin B6 metabolic process] which results in decreased abundance of Vitamin B 6, in Liver (PMID 30487447)
